Organism: Saccharomyces cerevisiae S288C
Assembly: Heterotetramer

Components:
MATALPHA2 (Mating-type protein ALPHA2, UniProt P0CY08), 2 copies
MCM1 (Pheromone receptor transcription factor, UniProt P11746), 2 copies

PDB structures: 1MNM
Evidence: physical interaction evidence used in manual assertion (ECO:0000353); intact:EBI-12514986

Complex: Mating-type MATalpha2-MCM1 complex
Complex Portal accession: CPX-692

Transcriptional repressor with a role in determining the three cell types of Saccharomyces cerevisiae: the a and alpha haploid cells and the a/alpha diploid cell type. Binds to a 30- or 31-base-pair (bp) a-specific operator DNA, which contains the pseudosymmetric MCM1 16-bp P-box-binding site flanked on either side by alpha2-binding sites, to repress transcription of a-specific genes.

Properties: alpha2 uses a short eight-amino-acid module in the linker region to bind MCM1 via parallel beta-strands. This recognition strand is tethered to the alpha2 homeodomain by a segment of unusual conformational flexibility. Additional contacts are also made between the MATalpha2 homeodomain and MCM1.

Gene Ontology: regulation of mating-type specific transcription, DNA-templated (GO:0007532); DNA binding, bending (GO:0008301); transcriptional repressor activity, RNA polymerase II transcription regulatory region sequence-specific binding (GO:0001227); RNA polymerase II transcription repressor complex (GO:0090571); sequence-specific double-stranded DNA binding (GO:1990837)